Reaction: GDP-beta-L-fucose:beta-D-Gal-(1->3)-alpha-D-GalNAc-(1->3)-alpha-D-GalNAc-diphospho-ditrans,octacis-undecaprenol alpha-1,2-fucosyltransferase
KEGG reaction R10439

Equation
GDP-L-fucose + beta-D-Gal-(1->3)-alpha-D-GalNAc-(1->3)-alpha-D-GalNAc-diphospho-ditrans,octacis-undecaprenol <=> GDP + alpha-L-Fuc-(1->2)-beta-D-Gal-(1->3)-alpha-D-GalNAc-(1->3)-alpha-D-GalNAc-diphospho-ditrans,octacis-undecaprenol

Compounds
* GDP (C00035, C10H15N5O11P2)
* GDP-L-fucose (C00325, C16H25N5O15P2)
* beta-D-Gal-(1->3)-alpha-D-GalNAc-(1->3)-alpha-D-GalNAc-diphospho-ditrans,octacis-undecaprenol (C20622, C77H128N2O22P2)
* alpha-L-Fuc-(1->2)-beta-D-Gal-(1->3)-alpha-D-GalNAc-(1->3)-alpha-D-GalNAc-diphospho-ditrans,octacis-undecaprenol (C20625, C83H138N2O26P2)

Substrate-product pairs
* GDP / GDP-L-fucose (RC00005)
* beta-D-Gal-(1->3)-alpha-D-GalNAc-(1->3)-alpha-D-GalNAc-diphospho-ditrans,octacis-undecaprenol / alpha-L-Fuc-(1->2)-beta-D-Gal-(1->3)-alpha-D-GalNAc-(1->3)-alpha-D-GalNAc-diphospho-ditrans,octacis-undecaprenol (RC00049)

Enzymes
* GDP-Fuc:beta-D-Gal-1,3-alpha-D-GalNAc-1,3-alpha-GalNAc-diphosphoundecaprenol alpha-1,2-fucosyltransferase (EC 2.4.1.308)

Cross-references
* RHEA: 36774
